MNXR195833: 2-hydroxy-6-oxo-octa-2,4-dienoate acylhydrolase

Reaction: propanoate + (2E)-2-hydroxypenta-2,4-dienoate + 2 H(+) = 2-Hydroxy-6-oxo-octa-2,4-dienoate + H2O
Mass and charge balanced.
EC numbers: 3.7.1.-

The same reaction in each source database:
- KEGG R05366 (2-hydroxy-6-oxo-octa-2,4-dienoate acylhydrolase): 2-Hydroxy-6-oxo-octa-2,4-dienoate + H2O <=> 2-Hydroxy-2,4-pentadienoate + Propanoate
